Compound: Deoxyribose triphosphate
KEGG compound C12347

Properties
- Formula: C5H13O13P3
- Exact mass: 373.9569
- Mol weight: 374.07

Reactions
- dATP + Depurinated DNA <=> Deoxyribose triphosphate + DNA adenine (R03904, EC 2.6.99.1)
- dGTP + Depurinated DNA <=> Deoxyribose triphosphate + DNA containing guanine (R07278, EC 2.6.99.1)

Cross-references
- PubChem: 582737
- NIKKAJI: J2.781.928A
